(2R)-sulfolactate sulfo-lyase subunit alpha
KEGG ortholog K16845
Symbol: suyA
EC: 4.4.1.24

Reactions catalysed:
  (2R)-3-Sulfolactate <=> Pyruvate + HSO3- (R07633)

Pathways:
  Cysteine and methionine metabolism (map00270)
  Sulfoquinovose metabolism (map00566)
  Metabolic pathways (map01100)

Functional classification:
  Enzymes > 4. Lyases > 4.4  Carbon-sulfur lyases > 4.4.1  Carbon-sulfur lyases (only sub-subclass identified to date) > 4.4.1.24  (2R)-sulfolactate sulfo-lyase

Cross-references:
  COG: COG2721
  GO: 0034010

References:
  Denger K and Cook AM. Racemase activity effected by two dehydrogenases in sulfolactate degradation by Chromohalobacter salexigens: purification of (S)-sulfolactate dehydrogenase. Microbiology 156:967-74 (2010) doi:10.1099/mic.0.034736-0
